(2E)-tetradecenoyl-[ACP] + NADPH + H(+) = tetradecanoyl-[ACP] + NADP(+)
Rhea reaction RHEA:41896

Participants:
- (2E)-tetradecenoyl-[ACP]: GENERIC:9647; reactive part O-(S-2E-tetradecenoylpantetheine-4'-phosphoryl)-L-serine residue (CHEBI:78475)
- NADPH [NADPH(4−)]: CHEBI:57783; formula C21H26N7O17P3, charge -4; SMILES NC(=O)C1=CN([C@@H]2O[C@H](COP(=O)([O-])OP(=O)([O-])OC[C@H]3O[C@@H](n4cnc5c(N)ncnc54)[C@H](OP(=O)([O-])[O-])[C@@H]3O)[C@@H](O)[C@H]2O)C=CC1
- H(+) [hydron]: CHEBI:15378; formula H, charge 1; SMILES [H+]
- tetradecanoyl-[ACP]: GENERIC:9648; reactive part O-(S-tetradecanoylpantetheine-4'-phosphoryl)-L-serine residue (CHEBI:78477)
- NADP(+) [NADP(3−)]: CHEBI:58349; formula C21H25N7O17P3, charge -3; SMILES NC(=O)c1ccc[n+]([C@@H]2O[C@H](COP(=O)([O-])OP(=O)([O-])OC[C@H]3O[C@@H](n4cnc5c(N)ncnc54)[C@H](OP(=O)([O-])[O-])[C@@H]3O)[C@@H](O)[C@H]2O)c1
Reaction SMILES (left to right): *N[C@@H](COP(=O)([O-])OCC(C)(C)[C@@H](O)C(=O)NCCC(=O)NCCSC(=O)/C=C/CCCCCCCCCCC)C(*)=O.NC(=O)C1=CN([C@@H]2O[C@H](COP(=O)([O-])OP(=O)([O-])OC[C@H]3O[C@@H](N4C=NC5=C4N=CN=C5N)[C@H](OP(=O)([O-])[O-])[C@@H]3O)[C@@H](O)[C@H]2O)C=CC1.[H+]>>*N[C@@H](COP(=O)([O-])OCC(C)(C)[C@@H](O)C(=O)NCCC(=O)NCCSC(=O)CCCCCCCCCCCCC)C(*)=O.NC(=O)C1=CC=C[N+]([C@@H]2O[C@H](COP(=O)([O-])OP(=O)([O-])OC[C@H]3O[C@@H](N4C=NC5=C4N=CN=C5N)[C@H](OP(=O)([O-])[O-])[C@@H]3O)[C@@H](O)[C@H]2O)=C1
Status: approved, chemically balanced.

Enzymes curated in Swiss-Prot (9 proteins, 5 organisms):
- Homo sapiens (Human): FASN, Fatty acid synthase (P49327; physiological direction left-to-right; experimental; PMID:7567999, PMID:8962082, PMID:9356448); MECR, Enoyl-[acyl-carrier-protein] reductase, mitochondrial (Q9BV79; physiological direction left-to-right; curator inference; PMID:18479707)
- Bos taurus (Bovine): FASN, Fatty acid synthase (Q71SP7; physiological direction left-to-right; curator inference; PMID:16772574); MECR, Enoyl-[acyl-carrier-protein] reductase, mitochondrial (Q7YS70; physiological direction left-to-right; by similarity)
- Gallus gallus (Chicken): FASN, Fatty acid synthase (P12276; physiological direction left-to-right; by similarity)
- Mus musculus (Mouse): Fasn, Fatty acid synthase (P19096; physiological direction left-to-right; by similarity); Mecr, Enoyl-[acyl-carrier-protein] reductase, mitochondrial (Q9DCS3; physiological direction left-to-right; by similarity)
- Rattus norvegicus (Rat): Fasn, Fatty acid synthase (P12785; physiological direction left-to-right; by similarity); Mecr, Enoyl-[acyl-carrier-protein] reductase, mitochondrial (Q9Z311; physiological direction left-to-right; by similarity)

Literature: PMID:7567999, PMID:9356448, PMID:8962082
